Pathway or functional system: Purine biosynthesis
Species: Bacteria and Archaea
Database: COG database 2024

Orthologous groups:
- PurB: Adenylosuccinate lyase (COG0015; category nucleotide transport and metabolism; PMID 17531264; PDB 2HVG)
- PurK: Phosphoribosylaminoimidazole carboxylase (NCAIR synthetase) (COG0026; category nucleotide transport and metabolism; PDB 1B6R)
- PurT: Formate-dependent phosphoribosylglycinamide formyltransferase (GAR transformylase) (COG0027; category nucleotide transport and metabolism; PDB 1KJ8)
- PurF: Glutamine phosphoribosylpyrophosphate amidotransferase (COG0034; category nucleotide transport and metabolism; PDB 1ECB)
- PurE: Phosphoribosylcarboxyaminoimidazole (NCAIR) mutase (COG0041; category nucleotide transport and metabolism; PDB 1D7A)
- PurL1: Phosphoribosylformylglycinamidine (FGAM) synthase, synthetase domain (COG0046; category nucleotide transport and metabolism; PDB 3VIU)
- PurL2: Phosphoribosylformylglycinamidine (FGAM) synthase, glutamine amidotransferase domain (COG0047; category nucleotide transport and metabolism; PDB 1T3T)
- PurA: Adenylosuccinate synthase (COG0104; category nucleotide transport and metabolism; PDB 1ADE)
- PurH: AICAR transformylase/IMP cyclohydrolase PurH (COG0138; category nucleotide transport and metabolism; PDB 1G8M)
- PurM: Phosphoribosylaminoimidazole (AIR) synthetase (COG0150; category nucleotide transport and metabolism; PDB 1CLI)
- PurD: Phosphoribosylamine-glycine ligase (COG0151; category nucleotide transport and metabolism; PDB 1GSO)
- PurC: Phosphoribosylaminoimidazole-succinocarboxamide synthase (COG0152; category nucleotide transport and metabolism; PDB 1A48)
- PurN: Folate-dependent phosphoribosylglycinamide formyltransferase PurN (COG0299; category nucleotide transport and metabolism; PMID 25013077; PDB 1C2T)
- PrsA: Phosphoribosylpyrophosphate synthetase (COG0462; category amino acid transport and metabolism, nucleotide transport and metabolism; PDB 1DKR)
- GuaB: IMP dehydrogenase/GMP reductase (COG0516; category nucleotide transport and metabolism; PDB 1B3O)
- GuaA1: GMP synthase, glutamine amidotransferase domain/subunit (COG0518; category nucleotide transport and metabolism; PDB 4WIM)
- GuaA2: GMP synthase, PP-ATPase domain/subunit (COG0519; category nucleotide transport and metabolism; PDB 4WIM)
- PurU: Formyltetrahydrofolate hydrolase (COG0788; category nucleotide transport and metabolism; PDB 3O1L)
- PurP: 5-formaminoimidazole-4-carboxamide-1-beta-D-ribofuranosyl 5'-monophosphate synthetase (purine biosynthesis) (COG1759; category nucleotide transport and metabolism; PMID 15623504; PDB 2PBZ)
- PurS: Phosphoribosylformylglycinamidine (FGAM) synthase, PurS subunit (COG1828; category nucleotide transport and metabolism; PDB 1GTD)
- PurO: Archaeal IMP cyclohydrolase (COG3363; category nucleotide transport and metabolism; PMID 21323758; PDB 1KUU)
